MNXR183686: reaction in the MetaNetX namespace

Reaction: (+)-valencene + Reduced flavin + O2 = nootkatol + Flavin + H2O
Not balanced or not checked.
Compounds:
- (+)-valencene (MNXM3730; chebi:61700), C15H24, charge 0, SMILES C=C(C)[C@@H]1CCC2=CCC[C@@H](C)[C@]2(C)C1
- Reduced flavin (MNXM728242; seedM:cpd21035), C12H11N4O2*, charge 0, SMILES [*]N1C2=CC(C)=C(C)C=C2NC2C(=O)NC(=O)N=C21
- O2 (MNXM735438; chebi:15379), O2, charge 0, SMILES O=O
- nootkatol (MNXM64893; chebi:81378), C15H24O, charge 0, SMILES C=C(C)[C@@H]1CCC2=C[C@@H](O)C[C@@H](C)[C@]2(C)C1
- Flavin (MNXM729101; seedM:cpd11630), C12H9N4O2*, charge 0, SMILES [*]N1C2=CC(C)=C(C)C=C2N=C2C(=O)NC(=O)N=C21
- H2O (WATER; mnx:WATER), H2O, charge 0, SMILES [H]O[H]

The same reaction in each source database:
- ModelSEED rxn40818: O2 + (+)-Valencene + Reduced flavin = H2O + H+ + Flavin + Nootkatol
